Leu_leader regulon
Shewanella sp W3-18-1, RegPrecise 3

Biological process: Branched-chain amino acid biosynthesis
Regulator family: RF00512
Regulog: Leu_leader - Shewanellaceae
Regulator type: RNA regulatory element
Size: 4 genes in 1 operons
Method: comparative genomics reconstruction; positions are relative to the first gene's start codon

Regulated operons:
- leuA-leuB-leuC-leuD. Element: AAGAGGCAAAGCATT... at -105 (score 22.1). Genes: leuA (Sputw3181_0374): 2-isopropylmalate synthase (EC 2.3.3.13); leuB (Sputw3181_0375): 3-isopropylmalate dehydrogenase (EC 1.1.1.85); leuC (Sputw3181_0376): 3-isopropylmalate dehydratase large subunit (EC 4.2.1.33); leuD (Sputw3181_0377): 3-isopropylmalate dehydratase small subunit (EC 4.2.1.33).
